Dichloroacetyl chloride (cpd10564) in ModelSEED biochemistry

formula C2HCl3O, charge 0, mass 146.0; SMILES O=C(Cl)C(Cl)Cl; InChIKey FBCCMZVIWNDFMO-UHFFFAOYSA-N

KEGG C14867

Formed in:
- TCE epoxide => Dichloroacetyl chloride (rxn04905)
Consumed in:
- Dichloroacetyl chloride => Dichloroacetate (rxn04906)